Reaction: S-adenosyl-L-homocysteine (MNXM1102167) + corydaline (MNXM4533) + 2 NADP(+) (MNXM5) = S-adenosyl-L-methionine (MNXM1363767) + palmatine (MNXM1849) + 2 NADPH (MNXM738702)
Mass and charge balanced.
Compounds:
- S-adenosyl-L-homocysteine (MNXM1102167; chebi:57856), C14H20N6O5S, charge 0, SMILES NC1=NC=NC2=C1N=CN2[C@@H]1O[C@H](CSCC[C@H]([NH3+])C(=O)[O-])[C@@H](O)[C@H]1O
- corydaline (MNXM4533; chebi:14027), C22H27NO4, charge 0, SMILES COC1=C(OC)C=C2C(=C1)CCN1CC3=C(C=CC(OC)=C3OC)[C@H](C)[C@H]21
- NADP(+) (MNXM5; chebi:58349), C21H25N7O17P3, charge -3, SMILES NC(=O)C1=CC=C[N+]([C@@H]2O[C@H](COP(=O)([O-])OP(=O)([O-])OC[C@H]3O[C@@H](N4C=NC5=C4N=CN=C5N)[C@H](OP(=O)([O-])[O-])[C@@H]3O)[C@@H](O)[C@H]2O)=C1
- S-adenosyl-L-methionine (MNXM1363767; chebi:59789), C15H23N6O5S, charge 1, SMILES C[S+](CC[C@H]([NH3+])C(=O)[O-])C[C@H]1O[C@@H](N2C=NC3=C2N=CN=C3N)[C@H](O)[C@@H]1O
- palmatine (MNXM1849; chebi:16096), C21H22NO4, charge 1, SMILES COC1=CC2=C(C=C1OC)C1=[N+](C=C3C(=C1)C=CC(OC)=C3OC)CC2
- NADPH (MNXM738702; chebi:57783), C21H26N7O17P3, charge -4, SMILES NC(=O)C1=CN([C@@H]2O[C@H](COP(=O)([O-])OP(=O)([O-])OC[C@H]3O[C@@H](N4C=NC5=C4N=CN=C5N)[C@H](OP(=O)([O-])[O-])[C@@H]3O)[C@@H](O)[C@H]2O)C=CC1

The same reaction in each source database:
- KEGG: S-Adenosyl-L-methionine + Palmatine + 2 NADPH <=> S-Adenosyl-L-homocysteine + Corydaline + 2 NADP+
- MetaCyc: S-adenosyl-L-methionine + palmatine + 2 NADPH => S-adenosyl-L-homocysteine + corydaline + 2 NADP+
- Rhea: palmatine + S-adenosyl-L-methionine + 2 NADPH = corydaline + S-adenosyl-L-homocysteine + 2 NADP(+)
- ModelSEED: 2 NADPH + S-Adenosyl-L-methionine + Palmatine = 2 NADP + S-Adenosyl-homocysteine + Corydaline

Names: S-adenosyl-L-methionine:protoberberine 13-C-methyltransferase; R07241; corydaline synthase
EC numbers: 2.1.1.147 (corydaline synthase)
Source identifiers: KEGG R07241, MetaCyc 2.1.1.147-RXN, Rhea 14773, ModelSEED rxn05008
MetaNetX MNXR110926
